An enzyme class
Reactions measured:
- ATP + GMP <-> ADP + GDP
- ATP + dGMP <-> ADP + dGDP
- ATP + IMP <-> ADP + IDP
- ATP + 8-Azaguanosine-5'-monophosphate <-> ADP + 8-Azaguanosine-5'-diphosphate
- ATP + AMP <-> 2 ADP
- ATP + CMP <-> ADP + CDP
- ATP + Thiamine monophosphate <-> ADP + TDP
- ATP + UMP <-> ADP + UDP
- AMP + GTP <-> ADP + GDP
- GTP + GMP <-> 2 GDP

EC 2.7.4.8, guanylate kinase (SABIO-RK enzyme)
Other names: ATP:(d)GMP phosphotransferase; deoxyguanylate kinase; 5'-GMP kinase; GMP kinase; guanosine monophosphate kinase; ATP:GMP phosphotransferase
Class: Transferases > Transferring phosphorous-containing groups > Phosphotransferases with a phosphate group as acceptor